Class: enzyme

Ligands:
- bestatin (inhibitor, inhibition; pKi 9.2; bovine; PMID 8422382, 12801228)

Target: Leucine aminopeptidase 3
Family: M17: Leucyl aminopeptidase
Genes: human LAP3; mouse Lap3; rat Lap3